# DPP6
Organism: Homo sapiens

Complexes listed under this subunit:
1. DPP6 x4 [PDB; PDB:7e89, PDB:1xfd, PDB:7e8g]